Diagram representing the role of mitochondrial mutations, near haploid genome and somatic mutations in Hürthle cell thyroid cancer development
The Molecular Landscape of Hürthle Cell Thyroid Cancer Is Associated with Altered Mitochondrial Function—A Comprehensive Review. Sonam Kumari, et al. Cells. 2020 Jul;9(7):1570. PMC7408323, F1

Diagram representing the role of mitochondrial mutations, near haploid genome and somatic mutations in Hürthle cell thyroid cancer development. Mitochondrial mutations, leading to the inactivation of complex I of the respiratory chain, are associated with the decreased OXPHOS and increased glycolysis. Near haploid genome, associated with the inactivation of several tumor suppressors, leads to the overactivation of PI3K/AKT/mTOR signaling pathway, enhancing cell proliferation and glycolysis. Somatic mutations in nuclear DNA are associated with abnormal protein translation, overactivation of PI3K/AKT/mTOR and RAS/RAF/MEK/ERK signaling pathways and altered cytoskeleton, leading to enhanced proliferation, resistance to apoptosis, and metastatic potential.
